Curated chemical-gene interactions, Comparative Toxicogenomics Database
Organism: Oryctolagus cuniculus

Interactions in context:
- [xiongshao co-treated with the compound] affects the expression of IL6 protein (PMID 22160946)
- [xiongshao co-treated with the compound] affects the expression of SELP protein (PMID 22160946)
- [xiongshao co-treated with the compound] affects the expression of SERPINE1 protein (PMID 22160946)

Compound: huanglian (MeSH C494417)
